Curated chemical-gene interactions, Comparative Toxicogenomics Database
Organism: Mus musculus

Interactions in context:
- the compound inhibits the reaction [Paraquat results in increased expression of CCL3 mRNA] (PMID 21765237)
- the compound inhibits the reaction [Paraquat results in increased expression of EDN1 mRNA] (PMID 21765237)
- the compound inhibits the reaction [Paraquat results in decreased expression of GSR protein] (PMID 21765237)
- the compound inhibits the reaction [Paraquat results in increased expression of GSR mRNA] (PMID 21765237)
- the compound inhibits the reaction [Paraquat results in decreased expression of GSTP1 protein] (PMID 21765237)
- the compound inhibits the reaction [Paraquat results in increased expression of MMP9 protein] (PMID 21765237)
- the compound inhibits the reaction [Paraquat results in increased expression of NOX4 mRNA] (PMID 21765237)
- the compound inhibits the reaction [Paraquat results in increased phosphorylation of PRKD1 protein] (PMID 21765237)
- the compound inhibits the reaction [Paraquat results in decreased expression of SOD2 protein] (PMID 21765237)
- the compound inhibits the reaction [Paraquat results in increased expression of TGFB1 mRNA] (PMID 21765237)

Effects on cell and tissue processes:
- the compound inhibits the reaction [[9-cis-retinal results in increased cellular response to high light intensity] which results in increased cell death], in Photoreceptor Cells, Cell Line (PMID 24519941)

Compound: Dapsone (MeSH D003622)
